polymethylated kaempferol biosynthesis

Source: MetaCyc pathway diagram

Identifier: PWY-7163

Processes:
1. SAM + kaempferol => kaempferide + SAH + H+
   catalysed by: flavonol 7/4'-methyltransferase; flavonoid 4'-O-methyltransferase (inhibited by iodoacetamide, mercuriphenyl acetate)
2. kaempferide + SAM => 7,4'-dimethylkaempferol + SAH
   catalysed by: flavonol 7/4'-methyltransferase
3. SAM + kaempferide => SAH + 3,4'-dimethylkaempferol
   catalysed by: flavonol 3-O-methyltransferase
4. SAM + kaempferol => SAH + 3-O-methylkaempferol
   catalysed by: flavonol 3-O-methyltransferase
